EC 1.14.20.6: flavonol synthase

Reaction catalysed:
- a (2R,3R)-dihydroflavonol + 2-oxoglutarate + O2 = a flavonol + succinate + CO2 + H2O
Other names: flavonoid 2-oxoglutarate-dependent dioxygenase; FLS
Comments:
- In addition to the desaturation of (2R,3R)-dihydroflavonols to flavonols, the enzyme from the satsuma Citrus unshiu also has a non-specific activity that trans-hydroxylates the flavanones (2S)-naringenin and the unnatural (2R)-naringenin at C-3 to kaempferol and (2R,3R)-dihydrokaempferol, respectively.
- Formerly EC 1.14.11.23.
Class: Oxidoreductases (EC 1.-.-.-) > Acting on paired donors, with incorporation or reduction of molecular oxygen. The oxygen incorporated need not be derived from O2 (EC 1.14.-.-) > With 2-oxoglutarate as one donor, and the other dehydrogenated (EC 1.14.20.-)
Rhea reactions: a (2R,3R)-dihydroflavonol + 2-oxoglutarate + O2 = a flavonol + succinate + CO2 + H2O (RHEA:21088)
Cofactors recorded on its proteins: L-ascorbate (9), Fe cation (7), Fe(2+) (6)
Pathways recorded on its proteins:
- Secondary metabolite biosynthesis; flavonoid biosynthesis (12)
- Flavonoid metabolism (1)

Swiss-Prot proteins (13 in 9 organisms):
- Arabidopsis thaliana (Mouse-ear cress): FLS1 (Q96330), FLS3 (Q9FFQ5), FLS4 (F4KAS1), FLS5 (Q9FFQ4), FLS6 (F4K7D5)
- Citrus unshiu (Satsuma mandarin) (Citrus nobilis var. unshiu): FLS (Q9ZWQ9)
- Crocosmia x crocosmiiflora (Montbretia) (Crocosmia aurea x Crocosmia pottsii): FLS1 (A0A4D6Q440)
- Eustoma russellianum (Showy prairie gentian) (Eustoma grandiflorum): FLS (Q9M547)
- Malus domestica (Apple) (Pyrus malus): FLS (Q9XHG2)
- Matthiola incana (Common stock) (Cheiranthus incanus): O04395
- Petroselinum crispum (Parsley) (Petroselinum hortense): FLS (Q7XZQ6)
- Petunia hybrida (Petunia): FL (Q07512)
- Solanum tuberosum (Potato): Q41452
